Organism: Homo sapiens
Source: CORUM
Cell line: K562 cell line, SUP-BI5 cell line
Purification: anti bait coimmunoprecipitation; pull down
Reference: PMID 8112292

Subunits (2):
- BCR/ABL fusion: BCR/ABL p210 fusion protein
- GRB2 (growth factor receptor bound protein 2): Growth factor receptor-bound protein 2

Complex: BCR-ABL (fusion kinase)-GRB2 complex
There exist both wild-type and mutant forms of BCR-ABL (PMID: 14559829, 15256422). The cytosolic 185 and 210 kDa Bcr-Abl protein tyrosine kinases play important roles in the development of Philadelphia chromosome positive (Ph+) chronic myelogenous leukemia (CML) and acute lymphoblastic leukemia (Ph+ ALL). p185 and p210 Bcr-Abl contain identical abl-encoded sequences juxtaposed to a variable number of bcr-derived amino acids. The mitogenic and transforming activities of tyrosine kinases involve stimulation of the Ras pathway (PMID: 8112292). It was shown that Grb2 binds to the Tyr177 autophosphorylation site on Bcr-Abl.
Functions: protein tyrosine kinase activity; Ras protein signal transduction; growth factor receptor binding; protein tyrosine kinase binding
Disease: Chimeric bcr-abl oncogene is involved in Philadelphia chromosome positive (Ph+) chronic myelogenous leukemia (CML) and acute lymphoblastic leukemia (Ph+ ALL).
Drugs: The multi-kinase inhibitors dasatinib and bosutinib inhibit both ABL and SRC kinases and are used for the treatment of imatinib-resistant and -sensitive BCR-ABL-positive malignancies (PMID: 23872305).
